BPA to RAS-ERK signaling pathway
KEGG network element N01354, Homo sapiens
Type: Env factor

[Definition]
BPA -> EGFR -> GRB2 -> SOS -> RAS -> RAF -> MEK -> ERK

[Steps]
(1) BPA (Bisphenol A) activates EGFR.
(2) EGFR activates GRB2.
(3) GRB2 activates SOS (SOS1, SOS2).
(4) SOS activates RAS (HRAS, KRAS, NRAS).
(5) RAS activates RAF (ARAF, BRAF, RAF1).
(6) RAF activates MEK (MAP2K1, MAP2K2).
(7) MEK activates ERK (MAPK1, MAPK3).

[Perturbants]
  C13624 (BPA)  Bisphenol A

[Genes]
  EGFR; epidermal growth factor receptor (GeneID 1956)
  GRB2; growth factor receptor bound protein 2 (GeneID 2885)
  SOS1; SOS Ras/Rac guanine nucleotide exchange factor 1 (GeneID 6654)
  SOS2; SOS Ras/Rho guanine nucleotide exchange factor 2 (GeneID 6655)
  HRAS; HRas proto-oncogene, GTPase (GeneID 3265)
  KRAS; KRAS proto-oncogene, GTPase (GeneID 3845)
  NRAS; NRAS proto-oncogene, GTPase (GeneID 4893)
  ARAF; A-Raf proto-oncogene, serine/threonine kinase (GeneID 369)
  BRAF; B-Raf proto-oncogene, serine/threonine kinase (GeneID 673)
  RAF1; Raf-1 proto-oncogene, serine/threonine kinase (GeneID 5894)
  MAP2K1; mitogen-activated protein kinase kinase 1 (GeneID 5604)
  MAP2K2; mitogen-activated protein kinase kinase 2 (GeneID 5605)
  MAPK1; mitogen-activated protein kinase 1 (GeneID 5594)
  MAPK3; mitogen-activated protein kinase 3 (GeneID 5595)

[Network maps]
  ERK signaling (cancer) (nt06210)

[Pathways]
  Chemical carcinogenesis - receptor activation (hsa05207)

[Diseases]
  Breast cancer (H00031)

[References]
  Murata M and Kang JH. Bisphenol A (BPA) and cell signaling pathways. Biotechnol Adv 36:311-327 (2018) doi:10.1016/j.biotechadv.2017.12.002
  Sauer SJ et al. Bisphenol A activates EGFR and ERK promoting proliferation, tumor spheroid formation and resistance to EGFR pathway inhibition in estrogen receptor-negative inflammatory breast cancer cells. Carcinogenesis 38:252-260 (2017) doi:10.1093/carcin/bgx003
